translational activator of cytochrome c oxidase 1
KEGG ortholog K18189
Symbol: TACO1

Diseases:
  Leigh syndrome (H01354)

Functional classification:
  KEGG Orthology (KO) > Brite Hierarchies > Protein families: genetic information processing > Mitochondrial biogenesis
  Mitochondrial biogenesis > Mitochondrial quality control factors > Mitochondrial respiratory chain complex assembly factors > Complex-IV assembly factors

Genes in model organisms:
  Homo sapiens (human): TACO1
  Mus musculus (house mouse): Taco1
  Caenorhabditis elegans (nematode): taco-1
  Rattus norvegicus (rat): Taco1
  Danio rerio (zebrafish): 100534805, taco1

References:
  Weraarpachai W et al. Mutation in TACO1, encoding a translational activator of COX I, results in cytochrome c oxidase deficiency and late-onset Leigh syndrome. Nat Genet 41:833-7 (2009) doi:10.1038/ng.390
